# PyrR regulon

Organism: Lactobacillus acidophilus NCFM
Source: RegPrecise 3
Regulator type: RNA regulatory element
Size: 9 genes in 4 operons
Method: comparative genomics reconstruction; positions are relative to the first gene's start codon

Regulated operons:
- pyrB-pyrC-carA-carB. Element: CCCAACCATTTAATT... at -123 (score 40.1). Genes: pyrB (LBA1382): Aspartate carbamoyltransferase (EC 2.1.3.2); pyrC (LBA1381): Dihydroorotase (EC 3.5.2.3); carA (LBA1380): Carbamoyl-phosphate synthase small chain (EC 6.3.5.5); carB (LBA1379): Carbamoyl-phosphate synthase large chain (EC 6.3.5.5).
- pyrR. Element: AATGTCCTTTAAAAT... at -133 (score 63.5). Genes: pyrR (LBA1383): Uracil phosphoribosyltransferase (EC 2.4.2.9) / Pyrimidine operon regulatory protein PyrR.
- pyrR-pyrP. Element: GATGACCTTTAAAAT... at -147 (score 63). Genes: pyrR (LBA0563): Uracil phosphoribosyltransferase (EC 2.4.2.9) / Pyrimidine operon regulatory protein PyrR; pyrP (LBA0562): Xanthine/uracil permease.
- pyrF-pyrE. Element: CAAACTTTAAACGGT... at -118 (score 23.1). Genes: pyrF (LBA1386): Orotidine 5'-phosphate decarboxylase (EC 4.1.1.23); pyrE (LBA1387): Orotate phosphoribosyltransferase (EC 2.4.2.10).

Biological process: Pyrimidine metabolism
Effector: PyrR
Regulator family: RF00515
Regulog: PyrR - Lactobacillaceae
